Curated chemical-gene interactions, Comparative Toxicogenomics Database
Organism: Mus musculus

Effects on cell and tissue processes:
- the compound results in increased necrotic cell death, in Breast, MCF-7 Cells (PMID 28486181)

Compound: methyldihydrojasmonate (MeSH C501952)
